Crcp (MGI:MGI:1100818)
GO-CAM causal activity model. Organism: Mus musculus.

Annotated activities:
- Crcp has calcitonin gene-related peptide receptor activity [PMID 9322931]
- Crcp acts causally upstream of or within neuropeptide signaling pathway [PMID 9322931]
Other statements:
- Crcp (located in acrosomal vesicle) [PMID 10067875]